unm_swuv31a (ZFIN:ZDB-GENE-150729-30)
GO-CAM causal activity model. Organism: Danio rerio.

Annotated activities:
- ZDB-GENE-150729-30 acts causally upstream of or within digestive tract development [PMID 25824031]
- ZDB-GENE-150729-30 acts causally upstream of or within liver development [PMID 25824031]